EC 3.1.1.78: polyneuridine-aldehyde esterase

Reaction catalysed:
- polyneuridine aldehyde + H2O = 16-epivellosimine + methanol + CO2
Other names: PNAE; polyneuridine aldehyde esterase
Comments:
- Following hydrolysis of this indole alkaloid ester, the carboxylic acid decarboxylates spontaneously giving the sarpagan skeleton.
- Also acts on akuammidine aldehyde (the 16-epimer of polyneuridine aldehyde).
Class: Hydrolases (EC 3.-.-.-) > Acting on ester bonds (EC 3.1.-.-) > Carboxylic ester hydrolases (EC 3.1.1.-)
Rhea reactions: polyneuridine aldehyde + H2O = 16-epivellosimine + methanol + CO2 (RHEA:17501)
Pathways recorded on its proteins:
- Alkaloid biosynthesis; ajmaline biosynthesis (1)

Swiss-Prot proteins (1 in 1 organisms):
- Rauvolfia serpentina (Serpentine wood) (Ophioxylon serpentinum): PNAE (Q9SE93)
